Ortholog: classical protein kinase C gamma type
KEGG ortholog K19663
Symbol: PRKCG
EC: 2.7.11.13

Pathways
- EGFR tyrosine kinase inhibitor resistance (map01521)
- MAPK signaling pathway (map04010)
- ErbB signaling pathway (map04012)
- Ras signaling pathway (map04014)
- Rap1 signaling pathway (map04015)
- Calcium signaling pathway (map04020)
- HIF-1 signaling pathway (map04066)
- Phosphatidylinositol signaling system (map04070)
- Sphingolipid signaling pathway (map04071)
- Neuroactive ligand signaling (map04082)
- mTOR signaling pathway (map04150)
- Vascular smooth muscle contraction (map04270)
- Wnt signaling pathway (map04310)
- VEGF signaling pathway (map04370)
- Focal adhesion (map04510)
- IgSF CAM signaling (map04517)
- Gap junction (map04540)
- Neutrophil extracellular trap formation (map04613)
- Natural killer cell mediated cytotoxicity (map04650)
- Fc gamma R-mediated phagocytosis (map04666)
- Leukocyte transendothelial migration (map04670)
- Circadian entrainment (map04713)
- Long-term potentiation (map04720)
- Retrograde endocannabinoid signaling (map04723)
- Glutamatergic synapse (map04724)
- Cholinergic synapse (map04725)
- Serotonergic synapse (map04726)
- GABAergic synapse (map04727)
- Dopaminergic synapse (map04728)
- Long-term depression (map04730)
- Inflammatory mediator regulation of TRP channels (map04750)
- Insulin secretion (map04911)
- Melanogenesis (map04916)
- Thyroid hormone synthesis (map04918)
- Thyroid hormone signaling pathway (map04919)
- Oxytocin signaling pathway (map04921)
- Aldosterone synthesis and secretion (map04925)
- Parathyroid hormone synthesis, secretion and action (map04928)
- GnRH secretion (map04929)
- Growth hormone synthesis, secretion and action (map04935)
- Aldosterone-regulated sodium reabsorption (map04960)
- Endocrine and other factor-regulated calcium reabsorption (map04961)
- Salivary secretion (map04970)
- Gastric acid secretion (map04971)
- Pancreatic secretion (map04972)
- Spinocerebellar ataxia (map05017)
- Pathways of neurodegeneration - multiple diseases (map05022)
- Amphetamine addiction (map05031)
- Morphine addiction (map05032)
- African trypanosomiasis (map05143)
- Amoebiasis (map05146)
- Hepatitis B (map05161)
- Human cytomegalovirus infection (map05163)
- Human immunodeficiency virus 1 infection (map05170)
- Coronavirus disease - COVID-19 (map05171)
- Pathways in cancer (map05200)
- Proteoglycans in cancer (map05205)
- MicroRNAs in cancer (map05206)
- Chemical carcinogenesis - receptor activation (map05207)
- Glioma (map05214)
- Non-small cell lung cancer (map05223)
- Hepatocellular carcinoma (map05225)
- Choline metabolism in cancer (map05231)
- Diabetic cardiomyopathy (map05415)

Diseases
- Spinocerebellar ataxia (SCA) (H00063)

Functional classification
- KEGG Orthology (KO) > Brite Hierarchies > Protein families: metabolism > Protein kinases
- Enzymes > 2. Transferases > 2.7  Transferring phosphorus-containing groups > 2.7.11  Protein-serine/threonine kinases > 2.7.11.13  protein kinase C
- Protein kinases > Serine/threonine kinases: AGC group > PKC family [OT]

Genes in model organisms
- Homo sapiens (human): PRKCG
- Mus musculus (house mouse): Prkcg
- Rattus norvegicus (rat): Prkcg
- Danio rerio (zebrafish): prkcg

Cross-references
- GO: 0004697

References
- Saito N and Shirai Y. Protein kinase C gamma (PKC gamma): function of neuron specific isotype. J Biochem 132:683-7 (2002) doi:10.1093/oxfordjournals.jbchem.a003274
- Coussens L et al. Multiple, distinct forms of bovine and human protein kinase C suggest diversity in cellular signaling pathways. Science 233:859-66 (1986) PMID:3755548
